Reaction: 1D-myo-inositol 1,4-bisphosphate (MNXM1103941) + Diacylglycerol (homo sapiens, C18:0, C20:4) cytosol (MNXM146144) = 1-Phosphatidyl-1D-myo-inositol 4-phosphate (homo sapiens, C18:0, C20:4) cytosol (MNXM147362) + H2O (WATER)
Not balanced or not checked.

The same reaction in each source database:
- BiGG: H+ + 1D-myo-Inositol 1,4-bisphosphate + Diacylglycerol (homo sapiens, C18:0, C20:4) cytosol = H2O H2O + 1-Phosphatidyl-1D-myo-inositol 4-phosphate (homo sapiens, C18:0, C20:4) cytosol

Names: PI4PLC 18 0 20 4

Source identifiers: BiGG PI4PLC_18_0_20_4
MetaNetX MNXR102799
